LPX1 (SGD:S000005610)
Organism: Saccharomyces cerevisiae S288C
Type: Gene Ontology causal activity model

Annotated activities:
- LPX1 acts in triglyceride catabolic process [genetic interaction: PMID 24187129]
- LPX1 has triacylglycerol lipase activity [direct assay: PMID 24187129]
Other statements:
- LPX1 (located in peroxisomal matrix) [direct assay: PMID 12135984]